Caption: Comparison of ERK signalling as found in the EGFR map and in Reactome. In Reactome, ERK1 or ERK2 are phosphorylated by MKK1 or MKK2, respectively. The same reaction is found in the EGFR map, but here ERK1 and ERK2 are represented as a single entity, namely ERK1/2, which combines both proteins and can be phosphorylated by MKK1 and MKK2. In Reactome, dimerization and translocation to the nucleus are still separately described for each entity. Then, the representation switches from separate entities to one combined entity. In addition, the dissociation of MKK1 or MKK2, which is needed before the dimerization of ERK can take place, is not described in Reactome. Manual intervention is needed to correctly map both representations.
Paper: Pathway databases and tools for their exploitation: benefits, current limitations and challenges. Anna Bauer-Mehren, et al. Mol Syst Biol. 2009;5:290-290. PMC2724977, F2
Pathway figure: Comparison of ERK signalling as found in the EGFR map and in Reactome
